Reaction: trans-cyclopropane-methoxy-meroacid-1-mycolate-ppm (MNXM13103) + H2O (WATER) = Polyprenyl-mannose (MNXM2417) + trans-cyclopropane-methoxy-meroacid-1-mycolate (MNXM9164)
Not balanced or not checked.
Compounds:
- trans-cyclopropane-methoxy-meroacid-1-mycolate-ppm (MNXM13103; seedM:cpd16989)
- H2O (WATER; mnx:WATER), H2O, charge 0, SMILES [H]O[H]
- Polyprenyl-mannose (MNXM2417; seedM:cpd16973)
- trans-cyclopropane-methoxy-meroacid-1-mycolate (MNXM9164; seedM:cpd16988)

The same reaction in each source database:
- ModelSEED: H+ + Polyprenyl-mannose + trans-cyclopropane-methoxy-meroacid-1-mycolate = H2O + trans-cyclopropane-methoxy-meroacid-1-mycolate-ppm

Names: PPM-mycolate-synthase; PPMMS4

Source identifiers: ModelSEED rxn13524
MetaNetX MNXR137565
